Automatic matches of the figure's words to Homo sapiens gene names (unchecked): EIF2A, ATF3, ATF4
Automatic matches of the figure's words to Mus musculus gene names (unchecked): Eif2a, Atf3, Atf4

Caption: The CHOP-mediated up-regulation of DR5. The ER stress stimulates the induction of PERK, which supports phosphorylation of eIF2α, and thereby results in stimulation of translation of ATF4. Then, ATF4- ATF3- CHOP signaling pathway is elicited and contributes to the up-regulating DR5 expression, facilitating tumor cells-sensitivity to TRAIL. TRAIL, Tumor necrosis factor-related apoptosis-inducing ligand, CHOP, C/EBP homologous protein; PERK, Protein kinase R-like ER kinase; eIF2α, Eukaryotic translation initiation factor 2α; ATF3/4, Activating transcription factor 3/4; ER Stress, Endoplasmic reticulum stress; DISC, Activation of death-inducing signaling complex.
Paper: Harnessing TRAIL-Induced Apoptosis Pathway for Cancer Immunotherapy and Associated Challenges. Ehsan Razeghian, et al. Front Immunol. 2021;12:699746. PMC8417882, F5
Pathway figure: Harnessing TRAIL-Induced Apoptosis Pathway for Cancer Immunotherapy and Associated Challenges
